RHEA:39179: (2E)-eicosenoyl-CoA + NADPH + H(+) = eicosanoyl-CoA + NADP(+)

Left side:
- (2E)-eicosenoyl-CoA [trans-2-icosenoyl-CoA(4−)]: CHEBI:74691; formula C41H68N7O17P3S, charge -4; SMILES CCCCCCCCCCCCCCCCC/C=C/C(=O)SCCNC(=O)CCNC(=O)[C@H](O)C(C)(C)COP(=O)([O-])OP(=O)([O-])OC[C@H]1O[C@@H](n2cnc3c(N)ncnc32)[C@H](O)[C@@H]1OP(=O)([O-])[O-]
- NADPH [NADPH(4−)]: CHEBI:57783; formula C21H26N7O17P3, charge -4; SMILES NC(=O)C1=CN([C@@H]2O[C@H](COP(=O)([O-])OP(=O)([O-])OC[C@H]3O[C@@H](n4cnc5c(N)ncnc54)[C@H](OP(=O)([O-])[O-])[C@@H]3O)[C@@H](O)[C@H]2O)C=CC1
- H(+) [hydron]: CHEBI:15378; formula H, charge 1; SMILES [H+]
Right side:
- eicosanoyl-CoA [icosanoyl-CoA(4−)]: CHEBI:57380; formula C41H70N7O17P3S, charge -4; SMILES CCCCCCCCCCCCCCCCCCCC(=O)SCCNC(=O)CCNC(=O)[C@H](O)C(C)(C)COP(=O)([O-])OP(=O)([O-])OC[C@H]1O[C@@H](n2cnc3c(N)ncnc32)[C@H](O)[C@@H]1OP(=O)([O-])[O-]
- NADP(+) [NADP(3−)]: CHEBI:58349; formula C21H25N7O17P3, charge -3; SMILES NC(=O)c1ccc[n+]([C@@H]2O[C@H](COP(=O)([O-])OP(=O)([O-])OC[C@H]3O[C@@H](n4cnc5c(N)ncnc54)[C@H](OP(=O)([O-])[O-])[C@@H]3O)[C@@H](O)[C@H]2O)c1
Reaction SMILES (left to right): CCCCCCCCCCCCCCCCC/C=C/C(=O)SCCNC(=O)CCNC(=O)[C@H](O)C(C)(C)COP(=O)([O-])OP(=O)([O-])OC[C@H]1O[C@@H](N2C=NC3=C2N=CN=C3N)[C@H](O)[C@@H]1OP(=O)([O-])[O-].NC(=O)C1=CN([C@@H]2O[C@H](COP(=O)([O-])OP(=O)([O-])OC[C@H]3O[C@@H](N4C=NC5=C4N=CN=C5N)[C@H](OP(=O)([O-])[O-])[C@@H]3O)[C@@H](O)[C@H]2O)C=CC1.[H+]>>CCCCCCCCCCCCCCCCCCCC(=O)SCCNC(=O)CCNC(=O)[C@H](O)C(C)(C)COP(=O)([O-])OP(=O)([O-])OC[C@H]1O[C@@H](N2C=NC3=C2N=CN=C3N)[C@H](O)[C@@H]1OP(=O)([O-])[O-].NC(=O)C1=CC=C[N+]([C@@H]2O[C@H](COP(=O)([O-])OP(=O)([O-])OC[C@H]3O[C@@H](N4C=NC5=C4N=CN=C5N)[C@H](OP(=O)([O-])[O-])[C@@H]3O)[C@@H](O)[C@H]2O)=C1
Status: approved, chemically balanced.
Gene Ontology function: GO:0019166 trans-2-enoyl-CoA reductase (NADPH) activity
Specific form of: a long-chain (2E)-enoyl-CoA + NADPH + H(+) = a long-chain 2,3-saturated fatty acyl-CoA + NADP(+) (RHEA:87663)

Enzymes curated in Swiss-Prot (1 proteins, 1 organisms):
- Saccharomyces cerevisiae (strain ATCC 204508 / S288c) (Baker's yeast): TSC13, Very-long-chain enoyl-CoA reductase (Q99190; physiological direction left-to-right; experimental; PMID:17719544)

Literature: PMID:12482854
